glutamate formiminotransferase / 5-formyltetrahydrofolate cyclo-ligase
KEGG ortholog K00603
Symbol: fctD
EC: 2.1.2.5, 6.3.3.2

Reactions catalysed:
  5-Formiminotetrahydrofolate + L-Glutamate <=> Tetrahydrofolate + N-Formimino-L-glutamate (R02287)
  ATP + Folinic acid + H+ <=> ADP + Orthophosphate + 5,10-Methenyltetrahydrofolate (R02301)
  Folinic acid + L-Glutamate <=> Tetrahydrofolate + N-Formyl-L-glutamate (R03189)

Pathways:
  Histidine metabolism (map00340)
  One carbon pool by folate (map00670)
  Metabolic pathways (map01100)

Modules:
  Histidine degradation, histidine => N-formiminoglutamate => glutamate (M00045)

Functional classification:
  Enzymes > 2. Transferases > 2.1  Transferring one-carbon groups > 2.1.2  Hydroxymethyl-, formyl- and related transferases > 2.1.2.5  glutamate formimidoyltransferase
  Enzymes > 6. Ligases > 6.3  Forming carbon-nitrogen bonds > 6.3.3  Cyclo-ligases > 6.3.3.2  5-formyltetrahydrofolate cyclo-ligase

Cross-references:
  COG: COG3643
  GO: 0030409 0030272

References:
  Jeanguenin L et al. Moonlighting glutamate formiminotransferases can functionally replace 5-formyltetrahydrofolate cycloligase. J Biol Chem 285:41557-66 (2010) doi:10.1074/jbc.M110.190504
